Ortholog: MerR family transcriptional regulator, aldehyde-responsive regulator
KEGG ortholog K21745
Symbol: adhR

Functional classification:
KEGG Orthology (KO) > Brite Hierarchies > Protein families: genetic information processing > Transcription factors
Transcription factors > Prokaryotic type > Helix-turn-helix > MerR family

Genes in model organisms:
Bacillus subtilis subsp. subtilis 168: yraB

Cross-references:
COG: COG0789

References:
Nguyen TT et al. Genome-wide responses to carbonyl electrophiles in Bacillus subtilis: control of the thiol-dependent formaldehyde dehydrogenase AdhA and cysteine proteinase YraA by the MerR-family regulator YraB (AdhR). Mol Microbiol 71:876-94 (2009) doi:10.1111/j.1365-2958.2008.06568.x
